One subsystem of OptFlux repository model iIN800, a genome-scale metabolic model of Saccharomyces cerevisiae S288C: 4 reactions and 4 genes.

1. Glycogen [starch] synthase isoform 2, EC 2.4.1.11
   UDP-glucose_C15H24N2O17P2 → glycogen + UDP_C9H14N2O12P2  (cytosol)
   Genes: GSY2

2. 1,4-alpha-glucan-branching enzyme, EC 2.4.1.18
   glycogen + phosphate_H3O4P → D-glucose 1-phosphate_C6H13O9P  (cytosol)
   Genes: GLC3

3. Glycogen phosphorylase, EC 2.4.1.1
   glycogen + phosphate_H3O4P → D-glucose 1-phosphate_C6H13O9P  (cytosol)
   Genes: GPH1

4. Glycogen [starch] synthase isoform 1, EC 2.4.1.11
   UDP-glucose_C15H24N2O17P2 → glycogen + UDP_C9H14N2O12P2  (cytosol)
   Genes: GSY1

Subsystem: Glycogen metabolism